Gentamycins (cpd27150) in ModelSEED biochemistry

formula C17H28N2O6R6, charge 2; SMILES *C[C@H]1O[C@H](O[C@H]2[C@H](O)[C@@H](O[C@H]3OC[C@@H](*)[C@H](*)[C@H]3O)[C@H]([NH3+])C[C@@H]2[NH3+])[C@H](*)[C@@H](*)[C@@H]1*

Synonyms: a gentamicin; a gentamycin

MetaCyc Gentamycins; ChEBI 90218

Formed in:
- Gentamycins [inside] <=> Gentamycins [outside] (rxn46649)
- H+ [outside] + Gentamycins [outside] <=> H+ [inside] + Gentamycins [outside] (rxn60750)
Consumed in:
- Gentamycins + Nucleoside-Triphosphates <=> PPi + H+ + 2-NUCLEOTIDYLGENTAMICIN (rxn17710, EC 2.7.7.46)
- GTP + Gentamycins <=> GDP + H+ + Gentamicin-2-prime-prime-phosphate (rxn44137)